Pathway figure: Canonical and non-canonical signaling of CB1R
Paper: Cannabinoid Receptors: An Update on Cell Signaling, Pathophysiological Roles and Therapeutic Opportunities in Neurological, Cardiovascular, and Inflammatory Diseases. Dhanush Haspula, et al. Int J Mol Sci. 2020 Oct;21(20):7693. PMC7590033, F3

Caption: Canonical and non-canonical signaling of CB1R. (A) Canonically, CB1R activation results in coupling of pertussis toxin (PTX)-sensitive G-protein (Gαi/o), and the activation of GIRK and inhibition of calcium channels. CB1Rs also activate MAPKs, such as ERK1/2 and JNK, which result in the subsequent induction of Krox-24 and CREB respectively. In addition, CB1R stimulation also leads to the downstream activation of PI3K/AKT/mTOR pathway, which further results in the transcription of BDNF. (B) The CB1R is also involved in non-canonical signaling. Gαq/11 GPCR-mediated-mobilization of endocannabinoids, and subsequent activation of the CB1R in an autocrine or paracrine fashion (Receptor transactivation). The CB1R has also been shown to dimerize with other GPCRs resulting in a change in CB1R-mediated signaling, such as changes in MAPK activation patterns (Heterodimerization). Additionally, GPCRs that activate PKC, such as Gαq/11 GPCRs, have also been shown to phosphorylate CB1R and potentially dampen its activity in certain cell types (heterologous desensitization). Certain cannabinoids have been shown to couple to Gαq/11 and Gα(s) proteins, and effectively activate calcium channels (Gαi/o independent signaling). In addition to being membrane-bound, functional CB1R has also been reported to localize intracellularly, such as the nucleus and the mitochondria, where they are capable of signaling (intracellular signaling). Finally, cannabinoids have been shown to trigger an induction of CNR1 by the activation of CB1R in various cell types (autoinduction). (AC: adenylyl cyclase; cAMP: cyclic adenosine monophosphate; PKA: protein kinase A; β-Arr2: Beta-arrestin-2; ERK1/2: extracellular signal-regulated kinases; JNK: c-Jun N-terminal kinases; PI3K: phosphoinositide 3-kinases; AKT: protein kinase B; mTOR: mammalian target of rapamycin; PIP2: phosphatidylinositol 4,5-bisphosphate; PLC-β: phospholipase C beta; DAG: diacylglycerol; DAGL: diacylglycerol lipase; 2-AG: 2-arachidonoylglycerol; RAR: retinoic acid receptor; CNR1: cannabinoid receptor 1 gene).
